Caprolactam degradation

22 reactions in ModelSEED biochemistry, ordered through shared intermediates.

1. Cyclohexylsulfamate sulfohydrolase (rxn01866): H2O + Cylamic acid => Sulfate + Cyclohexanamine. EC 3.10.1.2
2. Cyclohexylamine:oxygen oxidoreductase (deaminating) (rxn01600): H2O + O2 + Cyclohexanamine => NH3 + H2O2 + Cyclohexanone. EC 1.4.3.12
3. cyclohexanol:NAD+ oxidoreductase (rxn01597): NADH + H+ + Cyclohexanone <=> NAD + Hexalin. EC 1.1.1.245, 1.1.1.90; dG'0 -1.0 +/- 1.5 kcal/mol (openTECR)
4. trans-cyclohexane-1,2-diol:NAD+ 1-oxidoreductase (rxn02348): NAD + trans-1,2-Cyclohexanediol <=> NADH + H+ + 2-Hydroxycyclohexan-1-one. EC 1.1.1.174; dG'0 2.2 +/- 0.4 kcal/mol (eQuilibrator)
5. 2-hydroxycyclohexan-1-one:NAD+ oxidoreductase (rxn02347): NAD + 2-Hydroxycyclohexan-1-one <=> NADH + H+ + Cyclohexan-1,2-dione. EC 1.1.1.174; dG'0 2.2 +/- 0.4 kcal/mol (eQuilibrator)
6. cyclohexane-1,2-dione acylhydrolase (decyclizing) (rxn03456): H+ + 6-Oxohexanoate <=> H2O + Cyclohexan-1,2-dione. EC 3.7.1.11
7. 2-Hydroxy-cyclohexan-1-one amidohydrolase (rxn03657): H2O + epsilon-Caprolactam <=> Epsilcapramine. EC 3.5.2.-
8. R05507 (rxn03797): 2-Oxoglutarate + Epsilcapramine <=> L-Glutamate + 6-Oxohexanoate. EC 2.6.1.-, 2.6.1.af; dG'0 -0.1 +/- 0.5 kcal/mol (eQuilibrator)
9. 6-oxohexanoate:NADP oxidoreductase (rxn03455): H2O + NADP + 6-Oxohexanoate => NADPH + 2 H+ + Adipate. EC 1.2.1.4, 1.2.1.63; dG'0 -9.0 +/- 0.4 kcal/mol (eQuilibrator)
10. R06944 (rxn04753): ATP + CoA + Adipate <=> PPi + AMP + Adipyl-CoA. EC 6.2.1.-; dG'0 -3.2 +/- 1.6 kcal/mol (dGPredictor)
11. N-cyclohexylformamide hydro-lyase (rxn04023): N-Cyclohexylformamide => H2O + Cyclohexyl isocyanide. EC 4.2.1.103
12. R06621 (rxn04471): NAD + cis-Cyclohexane-1,2-diol <=> NADH + H+ + 2-Hydroxycyclohexan-1-one. EC 1.1.1.174; dG'0 2.2 +/- 0.4 kcal/mol (eQuilibrator)
13. R06622 (rxn04472): NADPH + O2 + H+ + 2-Hydroxycyclohexan-1-one => H2O + NADP + 1-Oxa-2-oxo-3-hydroxycycloheptane. EC 1.14.13.22
14. R06940 (rxn04749): H2O + N-Cyclohexylformamide => Formate + Cyclohexanamine. EC 3.5.1.-
15. (3S)-3-hydroxyacyl-CoA hydro-lyase (rxn04751): H2O + 5-Carboxy-2-pentenoyl-CoA <=> (3S)-3-Hydroxyadipyl-CoA. EC 4.2.1.17; dG'0 -0.6 +/- 0.4 kcal/mol (eQuilibrator)
16. (S)-3-hydroxyacyl-CoA:NAD+ oxidoreductase (rxn04750): NAD + (3S)-3-Hydroxyadipyl-CoA <=> NADH + H+ + 3-Oxoadipyl-CoA. EC 1.1.1.157, 1.1.1.35; dG'0 6.4 +/- 0.3 kcal/mol (eQuilibrator)
17. R06943 (rxn04752): FADH2 + 5-Carboxy-2-pentenoyl-CoA => FAD + Adipyl-CoA. EC 1.3.99.-
18. R06945 (rxn04754): NADH + O2 + H+ + Cyclohexane => H2O + NAD + Hexalin. EC 1.14.15.-
19. Cyclohexanone,NADPH:oxygen oxidoreductase (6-hydroxylating 1,2-lactonizing) (rxn01598): NADPH + O2 + H+ + Cyclohexanone => H2O + NADP + 2-Oxepanone. EC 1.14.13.22
20. epsilon-Caprolactone lactonohydrolase (rxn02663): H2O + 2-Oxepanone => H+ + 6-Hydroxyhexanoate. EC 3.1.1.-, 3.1.1.17
21. 6-Hydroxyhexanoate:NADP+ oxidoreductase (rxn03546): NADP + 6-Hydroxyhexanoate <=> NADPH + H+ + 6-Oxohexanoate. EC 1.1.1.2; dG'0 6.9 +/- 0.3 kcal/mol (eQuilibrator)
22. 6-Hydroxyhexanoate:NAD oxidoreductase (rxn03595): NAD + 6-Hydroxyhexanoate <=> NADH + H+ + 6-Oxohexanoate. EC 1.1.1.258; dG'0 6.9 +/- 0.3 kcal/mol (eQuilibrator)